Pdc (MGI:MGI:98090)
Organism: Mus musculus
Type: Gene Ontology causal activity model

Other statements:
- Pdc (located in cytosol) [author statement supported by traceable reference: PMID 8224906]
- Pdc (located in photoreceptor outer segment) [direct assay: PMID 18367617]